pregnenolone (Homo sapiens): relations recorded in HumanCyc
The pairs below are inferred automatically from reactions and complexes. Any citations are for those, not for the pair itself.

pregnenolone is used to produce adenosine 3',5'-bismonophosphate(4-) [PMID 9799594, 11457664, 12145317]; pregnenolone sulfate(1-).
pregnenolone reacts with 3'-phosphonato-5'-adenylyl sulfate(4-) [PMID 9799594, 11457664, 12145317].